Automatic matches of the figure's words to Homo sapiens gene names (unchecked): GRP, PTN, ACD, TRA, APOB, AN, ACACA

Caption: Effects of CsA on the expression of genes involved in endoplasmic reticulum stress and FXR-regulated pathways in WT-PCLS and FXRKO-PCLS. Pathway analysis was performed in MetaCore using as input significant genes (FDR ≤ 0.05) regulated by CsA in WT-PCLS and FXRKO-PCLS. Pathways were considered as significant if FDR ≤0.005. Among the most significantly regulated pathways were “Endoplasmic reticulum (ER) stress response pathway” (a) and “Bile acids regulation of glucose and lipid metabolism via FXR “(b). Blue and red bars indicate down-and up-regulation respectively of significantly affected genes. Numbers 1 and 2 below the bars indicate WT-PCLS and FXRKO-PCLS, respectively. Each bar represents average fold change of gene expression (treatment vs. control) in liver slices from five mice. For an explanation of the other MetaCore symbols is referred to http://pathwaymaps.com/pdf/MC_legend.pdf
Paper: Cyclosporin A induced toxicity in mouse liver slices is only slightly aggravated by Fxr-deficiency and co-occurs with upregulation of pro-inflammatory genes and downregulation of genes involved in mitochondrial functions. Ewa Szalowska, et al. BMC Genomics. 2015;16:822. PMC4617705, F4
Pathway figure: Effects of CsA on the expression of genes involved in endoplasmic reticulum stress and FXR-regulated pathways in WT-PCLS and FXRKO-PCLS
